mycolate biosynthesis (part 1 of 3)

Organisms with evidence: Mycobacterium tuberculosis H37Rv
Source: MetaCyc
The source copy stores no step order; order and directions below are inferred from shared metabolites.

Identifier: PWYG-321
Pathway class: Fatty Acid Biosynthesis
Part of: superpathway of mycolate biosynthesis
Expected taxonomic range: Mycobacteriaceae
References: PMID 4976469, 17555433, 24374164, 14695899, 15353567, 97301, 15653820, 15042094, 11429460

Summary:
General Background

Mycolic acids are the hallmark of the cell envelope of Mycobacterium tuberculosis and related species and genera. They comprise a homologous series of C60-C90 (2R)-alkyl-(3R)-hydroxy very long-chain fatty acids, and are found as either esters of an arabinogalactan or as free lipids in the form of trehalose dimycolate (TDM). Both forms contribute to forming the two leaflets of the mycobacterial outer membrane, also called the mycomembrane, which protects the organism from antibiotics and the host's immune system [PMID 15653820, 17555433, 15353567].

There is a significant variability in the structure of mycolic acids among different species. Acids from Corynebacterium species contain 22-38 carbon atoms, Hoyosella and Amycolicicoccus spp. contain 30-36, Dietzia spp. contain 34-38, Rhodococcus spp. contain 34-52 in, Nocardia spp. contain 46-60, Gordonia spp. contain 46-66, Tsukamurella spp. contain 64-78, Mycobacterium spp. contain 60-90, and Segniliparus spp. contain up to 100 carbon atoms [PMID 24374164].

The acids are formed by a Claisen-type condensation of two components - the meromycolic chain and a fatty acid. Several structural classes of mycolic acids exist. In Mycobacterium tuberculosis the most apolar ones, known as α-mycolic acids, contain 74-80 carbon atoms (out of which 22-26 carbons are located in the fatty acid moiety and the rest on the mero-chain) and generally two double bonds (that can be in either cis- or trans-configuration) or two cis-cyclopropyl groups located in the meromycolic chain. The cyclopropane rings are believed to protect the organism from oxidative stress [PMID 15653820]. α-Mycolic acids usually comprise more than 70 percent of the total mycolic acids in the cell.

Other classes are defined by additional oxygen functions located in the distal part of the meromycolic chain, and include keto-, methoxy-, wax ester-, epoxy-, and hydroxy-types. In Mycobacterium tuberculosis the oxygenated mycolic acids (keto-, methoxy-, and hydroxy-types) contain ~84-88 carbon atoms, and are thus four to six carbons longer than the α-mycolic acids from the same strains.

About This Pathway

The biosynthesis of mycolic acids could be divided conceptually into three parts: the biosynthesis of the fatty acid moiety, the biosynthesis of the mero-acid moiety, and the condensation of both parts.

The fatty acid moiety is produced by a "eukaryotic-like" multifunctional FAS-I enzyme complex (encoded by the Rv2524C gene), which produces C24-C26 acids (lignocerotate and cerotate), which are used as the "α branch" of the mycolic acids following carboxylation at position 2.

At the level of C22 ( trans-docos-2-enoyl-[acp]) an isomerase encoded by echA10 or echA11 acts on some of the acids, transferring the double bond at position 2, which is introduced by the fatty acid dehydratase domain, to position 3. While those acids that were not affected by the isomerase continue elongation by FAS-I to the level of C26, the desaturated acid that result from isomerization, trans-docos-3-enoyl-[acp], is no longer recognized by the FAS I enzyme. Instead, it is processed by a second, bacterial-like FAS-II system, which is composed of multiple discrete soluble enzymes (encoded by kasA/ kasB, fabG1, meromycolic acid 3-hydroxyacyl-[acyl-carrier-protein] dehydratase I/ meromycolic acid 3-hydroxyacyl-[acyl-carrier-protein] dehydratase II, and inhA. The longer fatty acids generated by FAS II eventually form the mero-chain moieties of the mycolic acids.

Although the two FAS systems differ in their molecular organizations, substrates, and carrier specificities, they share the typical reaction sequence, with an iterative series of reactions built on successive additions of a two-carbon unit from malonyl-CoA (FAS I) or malonyl-[acp] (FAS II) to the nascent acyl group.

During elongation by the FAS-II system, continuous introduction of 2-carbon units upstream of the the double bond at position 3 results in its "migration" farther from the carboxylate (to positions 5, 7, 9 etc). At the level of C35 the isomerase (encoded by echA10 or echA11) acts again, shifting another double bond from position 2 to position 3. This action of the isomerase results in a second branch in the pathway, where some of the acids continue with an additional double bond, while others continue without it. Both continue to be elongated by the FAS-II system. The acids that escaped the isomeization at the C35 level undergo an isomerization at the level of C40. This isomerization event does not result in a branch in the pathway.

Following completion of the elongation process, the acids are modified by several additional enzymes which introduce methoxy groups and convert double bonds to cyclopropyl groups (including mmaA1, mmaA2, mmaA3, mmaA4, pcaA, cmaA2). The final modified acids, as well as the final product of the FAS-I system, are then transferred from their [acp] and CoA carriers (respectively) to a polyketide enzyme, encoded by the pks13 gene, which catalyzes their condensation into a mycolic acid [PMID 14695899, 15042094].

Additional enzymes catalyze the conjugation of the mycolic acids first to D-mannopyranosyl-1-phosphoheptaprenol and subsequently to α,α-trehalose 6-phosphate. Following the removal of the phosphate, the free mycolic acid is exported to the periplasm, where it is attached to arabinogalactan in the cell wall, or to a second mycolic acid, forming a dimycolate.

Reaction steps (part 1 of 3):
1. lauroyl-CoA + a malonyl-[acp] + H+ => coenzyme A + a 3-oxotetradecanoyl-[acp] + CO2 (EC 2.3.1.301; RXN1G-460)
   enzyme: 3-oxoacyl-[acp] synthase, gene not recorded
2. a 3-oxotetradecanoyl-[acp] + NADPH + H+ => a (3R)-3-hydroxytetradecanoyl-[acp] + NADP+ (EC 1.1.1.100; RXN-9536)
   enzyme: (R)-3-hydroxymyristoyl-[acp] reductase [Mycobacterium tuberculosis], encoded by fas (P95029)
   enzyme: (R)-3-hydroxymyristoyl-[acyl-carrier-protein]:NADP+ oxidoreductase [Arabidopsis thaliana], encoded by AT1G24360 (At1g24360); located in chloroplast stroma
   enzyme: 3-oxotetradecanoyl-[acyl-carrier protein] reductase [Homo sapiens], encoded by CBR4 (Q8N4T8) + HSD17B8 (Q92506); located in mitochondrial lumen, mitochondrion
3. a (3R)-3-hydroxytetradecanoyl-[acp] => a (2E)-tetradec-2-enoyl-[acp] + H2O (EC 4.2.1.59; RXN-9537)
   enzyme: (R)3-hydroxymyristoyl-[acp]-[acyl-carrier protein]hydro-lyase (trans-tetradeca-2-enoyl-[acyl-carrier-protein]-forming), gene not recorded (protein 3-hydroxyacyl-ACP dehydrase monomer)
   enzyme: (3R)-3-hydroxytetradecanoyl-[acp] dehydratase [Homo sapiens], encoded by HTD2 (P86397); located in mitochondrion, nucleolus
   enzyme: (R)-3-hydroxymyristoyl-[acp] dehydratase [Mycobacterium tuberculosis], encoded by fas (P95029)
   enzyme: (3R)-3-hydroxymyristoyl-[acyl-carrier protein] dehydratase [Escherichia coli], encoded by fabZ (b0180); located in cytosol
4. a (2E)-tetradec-2-enoyl-[acp] + NADH + H+ => a myristoyl-[acp] + NAD+ (EC 1.3.1.9; RXN-9662)
   enzyme: myristoyl-[acp] reductase [Brassica napus], encoded by enrA1 (Q93X66)
   enzyme: myristoyl-[acyl-carrier-protein] reductase [Escherichia coli], encoded by fabI (b1288); located in cytosol
   enzyme: myristoyl-[acp] reductase [Mycobacterium tuberculosis], encoded by fas (P95029)
5. a myristoyl-[acp] + a malonyl-[acp] + H+ => a 3-oxohexadecanoyl-[acp] + CO2 + a soluble [acyl-carrier protein] (EC 2.3.1.179, 2.3.1.41; RXN-9539)
   enzyme: β-ketopalmityl-[acp] synthase [Escherichia coli], encoded by fabB (b2323); located in cytosol
   enzyme: myristoyl-[acyl-carrier protein]:malonyl-[acyl-carrier protein] C-acyltransferase (decarboxylating) [Arabidopsis thaliana], encoded by KASI (At5g46290)
   enzyme: 3-oxo-palmitoyl-[acyl-carrier protein] synthase [Mycobacterium tuberculosis], encoded by fas (P95029)
6. a 3-oxohexadecanoyl-[acp] + NADPH + H+ => a (3R)-3-hydroxyhexadecanoyl-[acp] + NADP+ (EC 1.1.1.100; RXN-9540)
   enzyme: (R)-3-hydroxypalmitoyl-[acyl-carrier-protein]:NADP+ oxidoreductase [Arabidopsis thaliana], encoded by AT1G24360 (At1g24360); located in chloroplast stroma
   enzyme: (R)-3-hydroxypalmitoyl-[acp] reductase [Mycobacterium tuberculosis], encoded by fas (P95029)
7. a (3R)-3-hydroxyhexadecanoyl-[acp] => H2O + a (2E)-hexadec-2-enoyl-[acp] (EC 4.2.1.59; 4.2.1.61-RXN)
   enzyme: 3-hydroxypalmitoyl-[acp] dehydratase [Mycobacterium tuberculosis], encoded by fas (P95029)
   enzyme: (3R)-3-hydroxypalmitoyl-[acyl-carrier protein] dehydratase [Escherichia coli], encoded by fabZ (b0180); located in cytosol
8. a (2E)-hexadec-2-enoyl-[acp] + NADH + H+ => a palmitoyl-[acp] + NAD+ (EC 1.3.1.9; RXN-9663)
   enzyme: palmitoyl-[acp] reductase [Brassica napus], encoded by enrA1 (Q93X66)
   enzyme: palmitoyl-[acp] reductase [Mycobacterium tuberculosis], encoded by fas (P95029)
   enzyme: palmitoyl-[acyl-carrier-protein] reductase [Escherichia coli], encoded by fabI (b1288); located in cytosol
9. a palmitoyl-[acp] + a malonyl-[acp] + H+ => a 3-oxooctadecanoyl-[acp] + CO2 + a soluble [acyl-carrier protein] (EC 2.3.1.41; RXN-9632)
   enzyme: 3-ketostearoyl-[acp] synthase [Arabidopsis thaliana], encoded by KASII (At1g74960)
   enzyme: 3-oxo-stearoyl-[acyl-carrier protein] synthase [Mycobacterium tuberculosis], encoded by fas (P95029)
10. a 3-oxooctadecanoyl-[acp] + NADPH + H+ => a (3R)-3-hydroxyoctadecanoyl-[acp] + NADP+ (EC 1.1.1.100; RXN-9633)
   enzyme: (R)-3-hydroxystearoyl-[acp] reductase [Mycobacterium tuberculosis], encoded by fas (P95029)
   enzyme: (R)-3-hydroxystearoyl-[acyl-carrier-protein]:NADP+ oxidoreductase [Arabidopsis thaliana], encoded by AT1G24360 (At1g24360); located in chloroplast stroma
11. a (3R)-3-hydroxyoctadecanoyl-[acp] => a (2E)-octadec-2-enoyl-[acp] + H2O (EC 4.2.1.59; RXN-9634)
   enzyme: 3-hydroxystearoyl-[acyl-carrier protein] dehydratase [Mycobacterium tuberculosis], encoded by fas (P95029)
12. a (2E)-octadec-2-enoyl-[acp] + NADH + H+ => a stearoyl-[acp] + NAD+ (EC 1.3.1.9; RXN-9635)
   enzyme: stearoyl-[acp] reductase [Brassica napus], encoded by enrA1 (Q93X66)
   enzyme: steroyl-[acp] reductase [Mycobacterium tuberculosis], encoded by fas (P95029)
13. a malonyl-[acp] + a stearoyl-[acp] + H+ => a 3-oxoicosanoyl-[acp] + CO2 + a soluble [acyl-carrier protein] (EC 2.3.1.41; RXN1G-368)
   enzyme: 3-oxoicosanoyl-[acyl carrier protein] synthase [Mycobacterium tuberculosis], encoded by fas (P95029)
14. a 3-oxoicosanoyl-[acp] + NADPH + H+ => a (3R)-3-hydroxyicosanoyl-[acp] + NADP+ (EC 1.1.1.100; RXN1G-349)
   enzyme: 3-oxo-arachidoyl-[acp] reductase [Mycobacterium tuberculosis], encoded by fas (P95029)
15. a (3R)-3-hydroxyicosanoyl-[acp] => a (2E)-icos-2-enoyl-[acp] + H2O (EC 4.2.1.59; RXN1G-320)
   enzyme: 3-hydroxyarchidoyl-[acp] dehydrase [Mycobacterium tuberculosis], encoded by fas (P95029)
16. a (2E)-icos-2-enoyl-[acp] + NADH + H+ => an arachidoyl-[acp] + NAD+ (EC 1.3.1.9; RXN1G-395)
   enzyme: trans-eicos-2-enoyl-[acyl-carrier protein] reductase [Mycobacterium tuberculosis], encoded by fas (P95029)
17. a malonyl-[acp] + an arachidoyl-[acp] + H+ => a 3-oxodocosanoyl-[acp] + CO2 + a soluble [acyl-carrier protein] (EC 2.3.1.41; RXN1G-445)
   enzyme: 3-oxodocosanoyl-[acyl carrier protein] synthase [Mycobacterium tuberculosis], encoded by fas (P95029)
18. a 3-oxodocosanoyl-[acp] + NADPH + H+ => a (3R)-3-hydroxydocosanoyl-[acp] + NADP+ (EC 1.1.1.100; RXN1G-469)
   enzyme: 3-oxo-behenoyl-[acp] reductase [Mycobacterium tuberculosis], encoded by fas (P95029)
19. a (3R)-3-hydroxydocosanoyl-[acp] => a (2E)-docos-2-enoyl-[acp] + H2O (EC 4.2.1.M1; RXN1G-363)
   enzyme: (R)-3-hydroxybehenoyl-[acp] dehydratase [Mycobacterium tuberculosis], encoded by fas (P95029)
   enzyme: 3-hydroxybehenoyl-[acyl-carrier protein] dehydratase [Mycobacterium tuberculosis], encoded by hadA (Rv0635) + hadB (P96927)
20. a (2E)-docos-2-enoyl-[acp] => a (3Z)-docos-3-enoyl-[acp] (EC 5.3.3.14; RXN1G-30)
   enzyme: trans-docos-2-enoyl-[acp] isomerase, gene not recorded (protein 2-trans-enoyl-ACP isomerase)
   enzyme: trans-docos-2-enoyl-[acyl-carrier protein] isomerase [Mycobacterium tuberculosis], encoded by echA10, echA11
21. a (3Z)-docos-3-enoyl-[acp] + a malonyl-[acp] + H+ => a (5Z)-3-oxotetracos-5-enoyl-[acp] + a soluble [acyl-carrier protein] + CO2 (EC 2.3.1.293; RXN1G-26)
   enzyme: cis-delta5-3-oxo-C24:1-[acyl-carrier protein] synthase [Mycobacterium tuberculosis], encoded by kasA (Rv2245)
22. a (5Z)-3-oxotetracos-5-enoyl-[acp] + NADPH + H+ => a (3R,5Z)-3-hydroxytetracos-5-enoyl-[acp] + NADP+ (EC 1.1.1.M9; RXN1G-72)
   enzyme: cis-delta5-3-oxo-C24:1-[acp] reductase [Mycobacterium tuberculosis], encoded by fabG1 (MT1530)
23. a (3R,5Z)-3-hydroxytetracos-5-enoyl-[acp] => a (2E,5Z)-tetracosa-2,5-dienoyl-[acp] + H2O (EC 4.2.1.M1; RXN1G-27)
   enzyme: a  cis-delta5-3-hydroxyC24:1-[acyl-carrier protein] d [Mycobacterium tuberculosis], encoded by hadA (Rv0635) + hadB (P96927)
24. a (2E,5Z)-tetracosa-2,5-dienoyl-[acp] + NADH + H+ => a (5Z)-tetracos-5-enoyl-[acp] + NAD+ (EC 1.3.1.118; RXN1G-171)
   enzyme: trans-delta2-cis-delta5-C24:2-[acp]:NADH+ oxidoreductase [Mycobacterium tuberculosis], encoded by inhA (Rv1484)
25. a (5Z)-tetracos-5-enoyl-[acp] + a malonyl-[acp] + H+ => a (7Z)-3-oxohexacos-7-enoyl-[acp] + a soluble [acyl-carrier protein] + CO2 (EC 2.3.1.293; RXN1G-306)
   enzyme: cis-delta7-3-oxo-C26:1-[acyl-carrier protein] synthase [Mycobacterium tuberculosis], encoded by kasA (Rv2245)
26. a (7Z)-3-oxohexacos-7-enoyl-[acp] + NADPH + H+ => a (3R,7Z)-3-hydroxyhexacos-7-enoyl-[acp] + NADP+ (EC 1.1.1.M9; RXN1G-364)
   enzyme: cis-delta7-3-oxo-C26:1-[acp] reductase [Mycobacterium tuberculosis], encoded by fabG1 (MT1530)
27. a (3R,7Z)-3-hydroxyhexacos-7-enoyl-[acp] => a (2E,7Z)-hexacosa-2,7-dienoyl-[acp] + H2O (EC 4.2.1.M1; RXN1G-420)
   enzyme: cis-delta7-3-hydroxyC26:1-[acyl-carrier protein] dehydratase [Mycobacterium tuberculosis], encoded by hadA (Rv0635) + hadB (P96927)
28. a (2E,7Z)-hexacosa-2,7-dienoyl-[acp] + NADH + H+ => a (7Z)-hexacos-7-enoyl-[acp] + NAD+ (EC 1.3.1.118; RXN1G-37)
   enzyme: trans-delta2-cis-delta7-C26:2-[acp]:NADH+ oxidoreductase [Mycobacterium tuberculosis], encoded by inhA (Rv1484)
29. a (7Z)-hexacos-7-enoyl-[acp] + a malonyl-[acp] + H+ => a (9Z)-3-oxooctacos-9-enoyl-[acp] + a soluble [acyl-carrier protein] + CO2 (EC 2.3.1.293; RXN1G-218)
   enzyme: cis-delta9-3-oxo-C28:1-[acyl-carrier protein] synthase [Mycobacterium tuberculosis], encoded by kasA (Rv2245)
30. a (9Z)-3-oxooctacos-9-enoyl-[acp] + NADPH + H+ => a cis-delta9-3-hydroxyC28:1-[acp] + NADP+ (EC 1.1.1.M9; RXN1G-240)
   enzyme: cis-delta9-3-oxo-C28:1-[acp] reductase [Mycobacterium tuberculosis], encoded by fabG1 (MT1530)
31. a cis-delta9-3-hydroxyC28:1-[acp] => a trans-delta2-cis-delta9-C28:2-[acp] + H2O (EC 4.2.1.M1; RXN1G-266)
   enzyme: cis-delta9-3-hydroxyC28:1-[acyl-carrier protein] dehydratase [Mycobacterium tuberculosis], encoded by hadA (Rv0635) + hadB (P96927)
32. a trans-delta2-cis-delta9-C28:2-[acp] + NADH + H+ => a cis-delta9-C28:1-[acp] + NAD+ (EC 1.3.1.118; RXN1G-285)
   enzyme: trans-delta2-cis-delta9-C28:2-[acp]:NADH+ oxidoreductase [Mycobacterium tuberculosis], encoded by inhA (Rv1484)
33. a cis-delta9-C28:1-[acp] + a malonyl-[acp] + H+ => a cis-delta11-3-oxo-C30:1-[acp] + a soluble [acyl-carrier protein] + CO2 (EC 2.3.1.293; RXN1G-138)
   enzyme: cis-delta11-3-oxo-C30:1-[acyl-carrier protein] synthase [Mycobacterium tuberculosis], encoded by kasA (Rv2245)
34. a cis-delta11-3-oxo-C30:1-[acp] + NADPH + H+ => a cis-delta11-3-hydroxyC30:1-[acp] + NADP+ (EC 1.1.1.M9; RXN1G-163)
   enzyme: cis-delta11-3-oxo-C30:1-[acp] reductase [Mycobacterium tuberculosis], encoded by fabG1 (MT1530)
35. a cis-delta11-3-hydroxyC30:1-[acp] => a trans-delta2-cis-delta11-C30:2-[acp] + H2O (EC 4.2.1.M1; RXN1G-188)
   enzyme: cis-delta11-3-hydroxyC30:1-[acyl-carrier protein] dehydratase [Mycobacterium tuberculosis], encoded by hadA (Rv0635) + hadB (P96927)
36. a trans-delta2-cis-delta11-C30:2-[acp] + NADH + H+ => a cis-delta11-C30:1-[acp] + NAD+ (EC 1.3.1.118; RXN1G-210)
   enzyme: trans-delta2-cis-delta11-C30:2-[acp]:NADH+ oxidoreductase [Mycobacterium tuberculosis], encoded by inhA (Rv1484)
37. a cis-delta11-C30:1-[acp] + a malonyl-[acp] + H+ => a cis-delta13-3-oxo-C32:1-[acp] + a soluble [acyl-carrier protein] + CO2 (EC 2.3.1.293; RXN1G-236)
   enzyme: cis-delta13-3-oxo-C32:1-[acyl-carrier protein] synthase [Mycobacterium tuberculosis], encoded by kasA (Rv2245)
38. a cis-delta13-3-oxo-C32:1-[acp] + NADPH + H+ => a cis-delta13-3-hydroxyC32:1-[acp] + NADP+ (EC 1.1.1.M9; RXN1G-260)
   enzyme: cis-delta13-3-oxo-C32:1-[acp] reductase [Mycobacterium tuberculosis], encoded by fabG1 (MT1530)
39. a cis-delta13-3-hydroxyC32:1-[acp] => a trans-delta2-cis-delta13-C32:2-[acp] + H2O (EC 4.2.1.M1; RXN1G-279)
   enzyme: cis-delta13-3-hydroxyC32:1-[acyl-carrier protein] dehydratase [Mycobacterium tuberculosis], encoded by hadA (Rv0635) + hadB (P96927)
40. a trans-delta2-cis-delta13-C32:2-[acp] + NADH + H+ => a cis-delta13-C32:1-[acp] + NAD+ (EC 1.3.1.118; RXN1G-299)
   enzyme: trans-delta2-cis-delta13-C32:2-[acp]:NADH+ oxidoreductase [Mycobacterium tuberculosis], encoded by inhA (Rv1484)
41. a cis-delta13-C32:1-[acp] + a malonyl-[acp] + H+ => a cis-delta15-3-oxo-C34:1-[acp] + a soluble [acyl-carrier protein] + CO2 (EC 2.3.1.293; RXN1G-324)
   enzyme: cis-delta15-3-oxo-C34:1-[acyl-carrier protein] synthase [Mycobacterium tuberculosis], encoded by kasA (Rv2245)
42. a cis-delta15-3-oxo-C34:1-[acp] + NADPH + H+ => a cis-delta15-3-hydroxyC34:1-[acp] + NADP+ (EC 1.1.1.M9; RXN1G-358)
   enzyme: cis-delta15-3-oxo-C34:1-[acp] reductase [Mycobacterium tuberculosis], encoded by fabG1 (MT1530)
43. a cis-delta15-3-hydroxyC34:1-[acp] => a trans-delta2-cis-delta15-C34:2-[acp] + H2O (EC 4.2.1.M1; RXN1G-377)
   enzyme: cis-delta15-3-hydroxyC34:1-[acyl-carrier protein] dehydratase [Mycobacterium tuberculosis], encoded by hadA (Rv0635) + hadB (P96927)
44. a trans-delta2-cis-delta15-C34:2-[acp] + NADH + H+ => a cis-delta15-C34:1-[acp] + NAD+ (EC 1.3.1.118; RXN1G-396)
   enzyme: trans-delta2-cis-delta15-C34:3-[acp]:NADH+ oxidoreductase [Mycobacterium tuberculosis], encoded by inhA (Rv1484)
45. a cis-delta15-C34:1-[acp] + a malonyl-[acp] + H+ => a cis-delta17-3-oxo-C36:1-[acp] + a soluble [acyl-carrier protein] + CO2 (EC 2.3.1.293; RXN1G-840)
   enzyme: cis-delta17-3-oxo-C36:1-[acyl-carrier protein] synthase [Mycobacterium tuberculosis], encoded by kasA (Rv2245)
46. a cis-delta17-3-oxo-C36:1-[acp] + NADPH + H+ => a cis-delta17-3-hydroxyC36:1-[acp] + NADP+ (EC 1.1.1.M9; RXN1G-881)
   enzyme: cis-delta17-3-oxo-C36:1-[acp] reductase [Mycobacterium tuberculosis], encoded by fabG1 (MT1530)
47. a cis-delta17-3-hydroxyC36:1-[acp] => a trans-delta2-cis-delta17-C36:2-[acp] + H2O (EC 4.2.1.M1; RXN1G-912)
   enzyme: cis-delta17-3-hydroxyC36:1-[acyl-carrier protein] dehydratase [Mycobacterium tuberculosis], encoded by hadA (Rv0635) + hadB (P96927)
48. a trans-delta2-cis-delta17-C36:2-[acp] + NADH + H+ => a cis-delta17-C36:1-[acp] + NAD+ (EC 1.3.1.118; RXN1G-962)
   enzyme: trans-delta2-cis-delta17-C36:2-[acp]:NADH+ oxidoreductase [Mycobacterium tuberculosis], encoded by inhA (Rv1484)
49. a cis-delta17-C36:1-[acp] + a malonyl-[acp] + H+ => a cis-delta19-3-oxo-C38:1-[acp] + a soluble [acyl-carrier protein] + CO2 (EC 2.3.1.293; RXN1G-1003)
   enzyme: cis-delta19-3-oxo-C38:1-[acyl-carrier protein] synthase [Mycobacterium tuberculosis], encoded by kasA (Rv2245)
50. a cis-delta19-3-oxo-C38:1-[acp] + NADPH + H+ => a cis-delta19-3-hydroxyC38:1-[acp] + NADP+ (EC 1.1.1.M9; RXN1G-1053)
   enzyme: cis-delta19-3-oxo-C38:1-[acp] reductase [Mycobacterium tuberculosis], encoded by fabG1 (MT1530)
51. a cis-delta19-3-hydroxyC38:1-[acp] => a trans-delta2-cis-delta19-C38:2-[acp] + H2O (EC 4.2.1.M1; RXN1G-1084)
   enzyme: cis-delta19-3-hydroxyC38:1-[acyl-carrier protein] dehydratase [Mycobacterium tuberculosis], encoded by hadA (Rv0635) + hadB (P96927)
52. a trans-delta2-cis-delta19-C38:2-[acp] + NADH + H+ => a cis-delta19-C38:1-[acp] + NAD+ (EC 1.3.1.118; RXN1G-1130)
   enzyme: trans-delta2-cis-delta19-C38:2-[acp]:NADH+ oxidoreductase [Mycobacterium tuberculosis], encoded by inhA (Rv1484)
53. a cis-delta19-C38:1-[acp] + a malonyl-[acp] + H+ => a cis-delta21-3-oxo-C40:1-[acp] + a soluble [acyl-carrier protein] + CO2 (EC 2.3.1.293; RXN1G-132)
   enzyme: cis-delta21-3-oxo-C40:1-[acyl-carrier protein] synthase [Mycobacterium tuberculosis], encoded by kasA (Rv2245)
54. a cis-delta21-3-oxo-C40:1-[acp] + NADPH + H+ => a cis-delta21-3-hydroxyC40:1-[acp] + NADP+ (EC 1.1.1.M9; RXN1G-287)
   enzyme: cis-delta21-3-oxo-C40:1-[acp] reductase [Mycobacterium tuberculosis], encoded by fabG1 (MT1530)
55. a cis-delta21-3-hydroxyC40:1-[acp] => a trans-delta2-cis-delta21-C40:2-[acp] + H2O (EC 4.2.1.M1; RXN1G-355)
   enzyme: cis-delta21-3-hydroxyC40:1-[acyl-carrier protein] dehydratase [Mycobacterium tuberculosis], encoded by hadA (Rv0635) + hadB (P96927)
56. a trans-delta2-cis-delta21-C40:2-[acp] => a cis,cis-delta3,21-C40:2-[acp] (EC 5.3.3.14; RXN1G-53)
   enzyme: trans-delta2-cis-delta21-C40:2-[acp] isomerase, gene not recorded (protein 2-trans-enoyl-ACP isomerase)
   enzyme: trans-delta2-cis-delta21-C40:2-[acyl-carrier protein] isomerase [Mycobacterium tuberculosis], encoded by echA10, echA11
57. a cis,cis-delta3,21-C40:2-[acp] + a malonyl-[acp] + H+ => a cis,cis-delta5,23-3-oxo-C42:2-[acp] + a soluble [acyl-carrier protein] + CO2 (EC 2.3.1.294; RXN1G-79)
   enzyme: cis,cis-delta5,23-3-oxo-C42:2-[acyl-carrier protein] synthase [Mycobacterium tuberculosis], encoded by kasB (Rv2246)
58. a cis,cis-delta5,23-3-oxo-C42:2-[acp] + NADPH + H+ => a cis,cis-delta5,23-3-hydroxyC42:2-[acp] + NADP+ (EC 1.1.1.M9; RXN1G-182)
   enzyme: cis,cis-delta5,23-3-oxo-C42:2-[acp] reductase [Mycobacterium tuberculosis], encoded by fabG1 (MT1530)
59. a cis,cis-delta5,23-3-hydroxyC42:2-[acp] => a trans-delta2-cis,cis-delta5,23-C42:3-[acp] + H2O (EC 4.2.1.M1; RXN1G-214)
   enzyme: cis,cis-delta5,23-3-hydroxyC42:2-[acyl-carrier protein] dehydratase [Mycobacterium tuberculosis], encoded by hadA (Rv0635) + hadB (P96927)
60. a trans-delta2-cis,cis-delta5,23-C42:3-[acp] + NADH + H+ => a cis,cis-delta5,23-C42:2-[acp] + NAD+ (EC 1.3.1.118; RXN1G-248)
   enzyme: trans-delta2-cis,cis-delta5,23-C42:3-[acp]:NADH+ oxidoreductase [Mycobacterium tuberculosis], encoded by inhA (Rv1484)
61. a cis,cis-delta5,23-C42:2-[acp] + a malonyl-[acp] + H+ => a cis,cis-delta7,25-3-oxo-C44:2-[acp] + a soluble [acyl-carrier protein] + CO2 (EC 2.3.1.294; RXN1G-334)
   enzyme: cis,cis-delta7,25-3-oxo-C44:2-[acyl-carrier protein] synthase [Mycobacterium tuberculosis], encoded by kasB (Rv2246)
62. a cis,cis-delta7,25-3-oxo-C44:2-[acp] + NADPH + H+ => a cis,cis-delta7,25-3-hydroxyC44:2-[acp] + NADP+ (EC 1.1.1.M9; RXN1G-384)
   enzyme: cis,cis-delta7,25-3-oxo-C44:2-[acp] reductase [Mycobacterium tuberculosis], encoded by fabG1 (MT1530)
63. a cis,cis-delta7,25-3-hydroxyC44:2-[acp] => a trans-delta2-cis,cis-delta7,25-C44:3-[acp] + H2O (EC 4.2.1.M1; RXN1G-425)
   enzyme: 3-cis,cis-delta7,25-3-hydroxyC44:2-[acyl-carrier protein] dehydratase [Mycobacterium tuberculosis], encoded by hadA (Rv0635) + hadB (P96927)
64. a trans-delta2-cis,cis-delta7,25-C44:3-[acp] + NADH + H+ => a cis,cis-delta7,25-C44:2-[acp] + NAD+ (EC 1.3.1.118; RXN1G-468)
   enzyme: trans-delta2-cis,cis-delta7,25-C44:3-[acp]:NADH+ oxidoreductase [Mycobacterium tuberculosis], encoded by inhA (Rv1484)
65. a cis,cis-delta7,25-C44:2-[acp] + a malonyl-[acp] + H+ => a cis,cis-delta9,27-3-oxo-C46:2-[acp] + a soluble [acyl-carrier protein] + CO2 (EC 2.3.1.294; RXN1G-557)
   enzyme: cis,cis-delta9,27-3-oxo-C46:2-[acyl-carrier protein] synthase [Mycobacterium tuberculosis], encoded by kasB (Rv2246)
66. a cis,cis-delta9,27-3-oxo-C46:2-[acp] + NADPH + H+ => a cis,cis-delta9,27-3-hydroxyC46:2-[acp] + NADP+ (EC 1.1.1.M9; RXN1G-613)
   enzyme: cis,cis-delta9,27-3-oxo-C46:2-[acp] reductase [Mycobacterium tuberculosis], encoded by fabG1 (MT1530)
67. a cis,cis-delta9,27-3-hydroxyC46:2-[acp] => a trans-delta2-cis,cis-delta9,27-C46:3-[acp] + H2O (EC 4.2.1.M2; RXN1G-645)
   enzyme: 3-cis,cis-delta9,27-3-hydroxyC46:2-[acyl-carrier protein] dehydratase [Mycobacterium tuberculosis], encoded by hadB (P96927) + hadC (Rv0637)
68. a trans-delta2-cis,cis-delta9,27-C46:3-[acp] + NADH + H+ => a cis,cis-delta9,27-C46:2-[acp] + NAD+ (EC 1.3.1.118; RXN1G-686)
   enzyme: trans-delta2-cis,cis-delta9,27-C46:3-[acp]:NADH+ oxidoreductase [Mycobacterium tuberculosis], encoded by inhA (Rv1484)
69. a cis,cis-delta9,27-C46:2-[acp] + a malonyl-[acp] + H+ => a cis,cis-delta11,29-3-oxo-C48:2-[acp] + a soluble [acyl-carrier protein] + CO2 (EC 2.3.1.294; RXN1G-818)
   enzyme: cis,cis-delta11,29-3-oxo-C48:2-[acyl-carrier protein] synthase [Mycobacterium tuberculosis], encoded by kasB (Rv2246)
70. a cis,cis-delta11,29-3-oxo-C48:2-[acp] + NADPH + H+ => a cis,cis-delta11,29-3-hydroxy C48:2-[acp] + NADP+ (EC 1.1.1.M9; RXN1G-853)
   enzyme: cis,cis-delta11,29-3-oxo-C48:2-[acp] reductase [Mycobacterium tuberculosis], encoded by fabG1 (MT1530)
71. a cis,cis-delta11,29-3-hydroxy C48:2-[acp] => a trans-delta2-cis,cis-delta11,29-C48:3-[acp] + H2O (EC 4.2.1.M2; RXN1G-884)
   enzyme: 3-cis,cis-delta11,29-3-hydroxyC48:2-[acyl-carrier protein] dehydratase [Mycobacterium tuberculosis], encoded by hadB (P96927) + hadC (Rv0637)
72. a trans-delta2-cis,cis-delta11,29-C48:3-[acp] + NADH + H+ => a cis,cis-delta11,29-C48:2-[acp] + NAD+ (EC 1.3.1.118; RXN1G-915)
   enzyme: trans-delta2-cis,cis-delta11,29-C48:3-[acp]:NADH+ oxidoreductase [Mycobacterium tuberculosis], encoded by inhA (Rv1484)
73. a cis,cis-delta11,29-C48:2-[acp] + a malonyl-[acp] + H+ => a cis,cis-delta13,31-3-oxo-C50:2-[acp] + a soluble [acyl-carrier protein] + CO2 (EC 2.3.1.294; RXN1G-1015)
   enzyme: cis,cis-delta13,31-3-oxo-C50:2-[acyl-carrier protein] synthase [Mycobacterium tuberculosis], encoded by kasB (Rv2246)
